Curated chemical-gene interactions, Comparative Toxicogenomics Database
Organism: Oryzias latipes

Effects on cell and tissue processes:
- [bisphenol A affects amino acid metabolic process] which results in decreased abundance of the compound, in Ovary (PMID 37581432)

Compound: Aspartic Acid (MeSH D001224)
